Target: ACVR2A+ACVRL1
Organism: Homo sapiens
Identifier: complex of P27037_P37023

Regulation collected from pathway and interaction resources:
1. BMP10 (Bone morphogenetic protein 10) activates ACVR2A+ACVRL1 [CellChatDB, CellPhoneDB, HPMR, ICELLNET, KEGG-MEDICUS; PMID 25620979, 26893264, 16049014, 17068149, 27252362, 30246252, 17878607]
2. GDF2 (Growth/differentiation factor 2) activates ACVR2A+ACVRL1 [CellChatDB, CellPhoneDB, HPMR, ICELLNET, KEGG-MEDICUS; PMID 26893264, 17068149, 26047946, 27252362, 30761306, 22710174, 27481709]
3. Signalling regulators without a cited paper, each activates ACVR2A+ACVRL1: ENG [CellChatDB-cofactors, KEGG-MEDICUS]

Intercellular roles and location: cell surface, extracellular, intracellular, plasma membrane, plasma membrane transmembrane, receptor, transmembrane